FKBP5: pathway-derived functional interactions
Reactome functional interaction network. Organism: Homo sapiens.

- FKBP5 inhibits (-) [inhibition, same complex, shared input] CHUK, IKBKB, IKBKG.
- FKBP5 is functionally linked, without direction, to [same complex, same reaction, shared input] IFI44, IFI44L.
- FKBP5 is functionally linked, without direction, to [same complex, shared input] HSP90AA1, HSP90AB1, HSPA1B, HSPA8, PPP5C, PTGES3, SFN, STIP1.
- FKBP5 is functionally linked, without direction, to [same complex] NR3C1.
- FKBP5 is functionally linked, without direction, to [shared input] FKBP4.